Measured equilibrium constants and enthalpies of enzyme-catalysed reactions
THF(aq) + formaldehyde(aq) = 5,10-CH2-THF(aq)
  Liegel J.; "The Equilibrium Constant for the Glycine Synthase Reaction"; Thesis The University of Texas (1985).
  - K' 30000, T 311.15 K, pH 7, I 0.25 M, rating A
THF(aq) + formaldehyde(aq) = 5,10-CH2-THF(aq)
  +66KAL/JEN
  - K' 32000, T 298.15 K, pH 7, I 1 M, rating E
THF(aq) + formaldehyde(aq) = 5,10-CH2-THF(aq)
  +59BLA
  - K' 7700, T 293.15 K, pH 7.2, rating E

Thermodynamics of the reactions of formaldehyde condensation with THF (EC 4.3.-.-), NIST TECRDB.